One subsystem of iEcSMS35_1347, a genome-scale metabolic model of Escherichia coli SMS-3-5: 246 reactions and 24 genes (part 2 of 2).

124. 2-acyl-glycerophospho-ethanolamine acyltransferase (n-C18:1)
   2-Acyl-sn-glycero-3-phosphoethanolamine (n-C18:1) + ATP + Octadecenoate (n-C18:1) -> AMP + Phosphatidylethanolamine (dioctadec-11-enoyl, n-C18:1) + Diphosphate  (cytosol)
   Genes: aas [EcSMS35_2984]

125. 2-acyl-glycerophospho-glycerol acyltransferase (n-C18:1)
   2-Acyl-sn-glycero-3-phosphoglycerol (n-C18:1) + ATP + Octadecenoate (n-C18:1) -> AMP + Phosphatidylglycerol (dioctadec-11-enoyl, n-C18:1) + Diphosphate  (cytosol)
   Genes: aas [EcSMS35_2984]

126. Aldose reductase (acetol)
   Acetol cytosol + H+ + Nicotinamide adenine dinucleotide - reduced -> (R)-Propane-1,2-diol + Nicotinamide adenine dinucleotide  (cytosol)
   Genes: gldA [EcSMS35_4393]

127. Glycerophosphodiester phosphodiesterase (Glycerophosphoinositol), EC 3.1.4.44
   Sn-Glycero-3-phospho-1-inositol + H2O -> Glycerol 3-phosphate + H+ + Myo-Inositol  (periplasm)
   Genes: glpQ [EcSMS35_2391]

128. Glycerophosphodiester phosphodiesterase (Glycerophosphoinositol), EC 3.1.4.44
   Sn-Glycero-3-phospho-1-inositol + H2O -> Glycerol 3-phosphate + H+ + Myo-Inositol  (cytosol)
   Genes: EcSMS35_3727

129. Lysophospholipase L2 (2-acylglycerophosphotidate, n-C12:0), EC 3.1.1.5
   2-dodecanoyl-sn-glycerol 3-phosphate + H2O -> Dodecanoate (n-C12:0) + Glycerol 3-phosphate + 2 H+  (cytosol)
   Genes: pldB [EcSMS35_4192]

130. Lysophospholipase L2 (2-acylglycerophosphotidate, n-C14:0), EC 3.1.1.5
   2-tetradecanoyl-sn-glycerol 3-phosphate + H2O -> Glycerol 3-phosphate + 2 H+ + Tetradecanoate (n-C14:0)  (cytosol)
   Genes: pldB [EcSMS35_4192]

131. Lysophospholipase L2 (2-acylglycerophosphotidate, n-C14:1), EC 3.1.1.5
   2-tetradec-7-enoyl-sn-glycerol 3-phosphate + H2O -> Glycerol 3-phosphate + 2 H+ + Tetradecenoate (n-C14:1)  (cytosol)
   Genes: pldB [EcSMS35_4192]

132. Lysophospholipase L2 (2-acylglycerophosphotidate, n-C16:0), EC 3.1.1.5
   2-hexadecanoyl-sn-glycerol 3-phosphate + H2O -> Glycerol 3-phosphate + 2 H+ + Hexadecanoate (n-C16:0)  (cytosol)
   Genes: pldB [EcSMS35_4192]

133. Lysophospholipase L2 (2-acylglycerophosphotidate, n-C16:1)
   2-hexadec-9-enoyl-sn-glycerol 3-phosphate + H2O -> Glycerol 3-phosphate + 2 H+ + Hexadecenoate (n-C16:1)  (cytosol)
   Genes: pldB [EcSMS35_4192]

134. Lysophospholipase L2 (2-acylglycerophosphotidate, n-C18:0), EC 3.1.1.5
   2-octadecanoyl-sn-glycerol 3-phosphate + H2O -> Glycerol 3-phosphate + 2 H+ + Octadecanoate (n-C18:0)  (cytosol)
   Genes: pldB [EcSMS35_4192]

135. Lysophospholipase L2 (2-acylglycerophosphotidate, n-C18:1)
   2-octadec-11-enoyl-sn-glycerol 3-phosphate + H2O -> Glycerol 3-phosphate + 2 H+ + Octadecenoate (n-C18:1)  (cytosol)
   Genes: pldB [EcSMS35_4192]

136. Lysophospholipase L2 (2-acylglycerophosphoethanolamine, n-C12:0)
   2-Acyl-sn-glycero-3-phosphoethanolamine (n-C12:0) + H2O -> Dodecanoate (n-C12:0) + Sn-Glycero-3-phosphoethanolamine + H+  (cytosol)
   Genes: pldB [EcSMS35_4192]

137. Lysophospholipase L2 (2-acylglycerophosphoethanolamine, n-C14:0)
   2-Acyl-sn-glycero-3-phosphoethanolamine (n-C14:0) + H2O -> Sn-Glycero-3-phosphoethanolamine + H+ + Tetradecanoate (n-C14:0)  (cytosol)
   Genes: pldB [EcSMS35_4192]

138. Lysophospholipase L2 (2-acylglycerophosphoethanolamine, n-C14:1)
   2-Acyl-sn-glycero-3-phosphoethanolamine (n-C14:1) + H2O -> Sn-Glycero-3-phosphoethanolamine + H+ + Tetradecenoate (n-C14:1)  (cytosol)
   Genes: pldB [EcSMS35_4192]

139. Lysophospholipase L2 (2-acylglycerophosphoethanolamine, n-C16:0), EC 3.1.1.5
   2-Acyl-sn-glycero-3-phosphoethanolamine (n-C16:0) + H2O -> Sn-Glycero-3-phosphoethanolamine + H+ + Hexadecanoate (n-C16:0)  (cytosol)
   Genes: pldB [EcSMS35_4192]

140. Lysophospholipase L2 (2-acylglycerophosphoethanolamine, n-C16:1)
   2-Acyl-sn-glycero-3-phosphoethanolamine (n-C16:1) + H2O -> Sn-Glycero-3-phosphoethanolamine + H+ + Hexadecenoate (n-C16:1)  (cytosol)
   Genes: pldB [EcSMS35_4192]

141. Lysophospholipase L2 (2-acylglycerophosphoethanolamine, n-C18:0), EC 3.1.1.5
   2-Acyl-sn-glycero-3-phosphoethanolamine (n-C18:0) + H2O -> Sn-Glycero-3-phosphoethanolamine + H+ + Octadecanoate (n-C18:0)  (cytosol)
   Genes: pldB [EcSMS35_4192]

142. Lysophospholipase L2 (2-acylglycerophosphoethanolamine, n-C18:1)
   2-Acyl-sn-glycero-3-phosphoethanolamine (n-C18:1) + H2O -> Sn-Glycero-3-phosphoethanolamine + H+ + Octadecenoate (n-C18:1)  (cytosol)
   Genes: pldB [EcSMS35_4192]

143. Lysophospholipase L2 (2-acylglycerophosphoglycerol, n-C12:0)
   2-Acyl-sn-glycero-3-phosphoglycerol (n-C12:0) + H2O -> Dodecanoate (n-C12:0) + Glycerophosphoglycerol + H+  (cytosol)
   Genes: pldB [EcSMS35_4192]

144. Lysophospholipase L2 (2-acylglycerophosphoglycerol, n-C14:0)
   2-Acyl-sn-glycero-3-phosphoglycerol (n-C14:0) + H2O -> Glycerophosphoglycerol + H+ + Tetradecanoate (n-C14:0)  (cytosol)
   Genes: pldB [EcSMS35_4192]

145. Lysophospholipase L2 (2-acylglycerophosphoglycerol, n-C14:1)
   2-Acyl-sn-glycero-3-phosphoglycerol (n-C14:1) + H2O -> Glycerophosphoglycerol + H+ + Tetradecenoate (n-C14:1)  (cytosol)
   Genes: pldB [EcSMS35_4192]

146. Lysophospholipase L2 (2-acylglycerophosphoglycerol, n-C16:0)
   2-Acyl-sn-glycero-3-phosphoglycerol (n-C16:0) + H2O -> Glycerophosphoglycerol + H+ + Hexadecanoate (n-C16:0)  (cytosol)
   Genes: pldB [EcSMS35_4192]

147. Lysophospholipase L2 (2-acylglycerophosphoglycerol, n-C16:1)
   2-Acyl-sn-glycero-3-phosphoglycerol (n-C16:1) + H2O -> Glycerophosphoglycerol + H+ + Hexadecenoate (n-C16:1)  (cytosol)
   Genes: pldB [EcSMS35_4192]

148. Lysophospholipase L2 (2-acylglycerophosphoglycerol, n-C18:0)
   2-Acyl-sn-glycero-3-phosphoglycerol (n-C18:0) + H2O -> Glycerophosphoglycerol + H+ + Octadecanoate (n-C18:0)  (cytosol)
   Genes: pldB [EcSMS35_4192]

149. Lysophospholipase L2 (2-acylglycerophosphoglycerol, n-C18:1)
   2-Acyl-sn-glycero-3-phosphoglycerol (n-C18:1) + H2O -> Glycerophosphoglycerol + H+ + Octadecenoate (n-C18:1)  (cytosol)
   Genes: pldB [EcSMS35_4192]

150. Glycerophosphodiester phosphodiesterase (Glycerophosphocholine), EC 3.1.4.46, 3.1.4.2
   Sn-Glycero-3-phosphocholine + H2O -> Choline + Glycerol 3-phosphate + H+  (cytosol)
   Genes: EcSMS35_3727

151. Glycerophosphodiester phosphodiesterase (Glycerophosphocholine), EC 3.1.4.46, 3.1.4.2
   Sn-Glycero-3-phosphocholine + H2O -> Choline + Glycerol 3-phosphate + H+  (periplasm)
   Genes: glpQ [EcSMS35_2391]

152. Glycerophosphodiester phosphodiesterase (Glycerophosphoserine), EC 3.1.4.46
   Glycerophosphoserine + H2O -> Glycerol 3-phosphate + H+ + L-Serine  (cytosol)
   Genes: EcSMS35_3727

153. Glycerophosphodiester phosphodiesterase (Glycerophosphoserine), EC 3.1.4.46
   Glycerophosphoserine + H2O -> Glycerol 3-phosphate + H+ + L-Serine  (periplasm)
   Genes: glpQ [EcSMS35_2391]

154. Phospholipase A1 (phosphatidylethanolamine, n-C12:0) (periplasm)
   H2O + Phosphatidylethanolamine (didodecanoyl, n-C12:0) -> 2-Acyl-sn-glycero-3-phosphoethanolamine (n-C12:0) + Dodecanoate (n-C12:0) + H+  (periplasm)
   Genes: pldA [EcSMS35_4188]

155. Phospholipase A1 (phosphatidylethanolamine, n-C14:0) (periplasm)
   H2O + Phosphatidylethanolamine (ditetradecanoyl, n-C14:0) -> 2-Acyl-sn-glycero-3-phosphoethanolamine (n-C14:0) + H+ + Tetradecanoate (n-C14:0)  (periplasm)
   Genes: pldA [EcSMS35_4188]

156. Phospholipase A1 (phosphatidylethanolamine, n-C14:1) (periplasm)
   H2O + Phosphatidylethanolamine (ditetradec-7-enoyl, n-C14:1) -> 2-Acyl-sn-glycero-3-phosphoethanolamine (n-C14:1) + H+ + Tetradecenoate (n-C14:1)  (periplasm)
   Genes: pldA [EcSMS35_4188]

157. Phospholipase A1 (phosphatidylethanolamine, n-C16:0) (periplasm), EC 3.1.1.32
   H2O + Phosphatidylethanolamine (dihexadecanoyl, n-C16:0) -> 2-Acyl-sn-glycero-3-phosphoethanolamine (n-C16:0) + H+ + Hexadecanoate (n-C16:0)  (periplasm)
   Genes: pldA [EcSMS35_4188]

158. Phospholipase A1 (phosphatidylethanolamine, n-C16:1) (periplasm)
   H2O + Phosphatidylethanolamine (dihexadec-9enoyl, n-C16:1) -> 2-Acyl-sn-glycero-3-phosphoethanolamine (n-C16:1) + H+ + Hexadecenoate (n-C16:1)  (periplasm)
   Genes: pldA [EcSMS35_4188]

159. Phospholipase A1 (phosphatidylethanolamine, n-C18:0) (periplasm), EC 3.1.1.32
   H2O + Phosphatidylethanolamine (dioctadecanoyl, n-C18:0) -> 2-Acyl-sn-glycero-3-phosphoethanolamine (n-C18:0) + H+ + Octadecanoate (n-C18:0)  (periplasm)
   Genes: pldA [EcSMS35_4188]

160. Phospholipase A1 (phosphatidylethanolamine, n-C18:1) (periplasm)
   H2O + Phosphatidylethanolamine (dioctadec-11-enoyl, n-C18:1) -> 2-Acyl-sn-glycero-3-phosphoethanolamine (n-C18:1) + H+ + Octadecenoate (n-C18:1)  (periplasm)
   Genes: pldA [EcSMS35_4188]

161. Phospholipase A2 (phosphatidylethanolamine, n-C12:0) (periplasm)
   H2O + Phosphatidylethanolamine (didodecanoyl, n-C12:0) -> 1-Acyl-sn-glycero-3-phosphoethanolamine (n-C12:0) + Dodecanoate (n-C12:0) + H+  (periplasm)
   Genes: pldA [EcSMS35_4188]

162. Lysophospholipase L1 (2-acylglycerophosphoethanolamine, n-C12:0) (periplasm)
   1-Acyl-sn-glycero-3-phosphoethanolamine (n-C12:0) + H2O -> Dodecanoate (n-C12:0) + Sn-Glycero-3-phosphoethanolamine + H+  (periplasm)
   Genes: tesA [EcSMS35_0543]

163. Glycerophosphodiester phosphodiesterase (Glycerophosphoethanolamine), EC 3.1.4.46, 3.1.4.2
   Sn-Glycero-3-phosphoethanolamine + H2O -> Ethanolamine + Glycerol 3-phosphate + H+  (periplasm)
   Genes: glpQ [EcSMS35_2391]

164. Phospholipase A2 (phosphatidylethanolamine, n-C14:0) (periplasm)
   H2O + Phosphatidylethanolamine (ditetradecanoyl, n-C14:0) -> 1-Acyl-sn-glycero-3-phosphoethanolamine (n-C14:0) + H+ + Tetradecanoate (n-C14:0)  (periplasm)
   Genes: pldA [EcSMS35_4188]

165. Lysophospholipase L1 (2-acylglycerophosphoethanolamine, n-C14:0) (periplasm)
   1-Acyl-sn-glycero-3-phosphoethanolamine (n-C14:0) + H2O -> Sn-Glycero-3-phosphoethanolamine + H+ + Tetradecanoate (n-C14:0)  (periplasm)
   Genes: tesA [EcSMS35_0543]

166. Phospholipase A2 (phosphatidylethanolamine, n-C14:1) (periplasm)
   H2O + Phosphatidylethanolamine (ditetradec-7-enoyl, n-C14:1) -> 1-Acyl-sn-glycero-3-phosphoethanolamine (n-C14:1) + H+ + Tetradecenoate (n-C14:1)  (periplasm)
   Genes: pldA [EcSMS35_4188]

167. Lysophospholipase L1 (2-acylglycerophosphoethanolamine, n-C14:1) (periplasm)
   1-Acyl-sn-glycero-3-phosphoethanolamine (n-C14:1) + H2O -> Sn-Glycero-3-phosphoethanolamine + H+ + Tetradecenoate (n-C14:1)  (periplasm)
   Genes: tesA [EcSMS35_0543]

168. Phospholipase A2 (phosphatidylethanolamine, n-C16:0) (periplasm)
   H2O + Phosphatidylethanolamine (dihexadecanoyl, n-C16:0) -> 1-Acyl-sn-glycero-3-phosphoethanolamine (n-C16:0) + H+ + Hexadecanoate (n-C16:0)  (periplasm)
   Genes: pldA [EcSMS35_4188]

169. Lysophospholipase L1 (2-acylglycerophosphoethanolamine, n-C16:0) (periplasm)
   1-Acyl-sn-glycero-3-phosphoethanolamine (n-C16:0) + H2O -> Sn-Glycero-3-phosphoethanolamine + H+ + Hexadecanoate (n-C16:0)  (periplasm)
   Genes: tesA [EcSMS35_0543]

170. Phospholipase A2 (phosphatidylethanolamine, n-C16:1) (periplasm)
   H2O + Phosphatidylethanolamine (dihexadec-9enoyl, n-C16:1) -> 1-Acyl-sn-glycero-3-phosphoethanolamine (n-C16:1) + H+ + Hexadecenoate (n-C16:1)  (periplasm)
   Genes: pldA [EcSMS35_4188]

171. Lysophospholipase L1 (2-acylglycerophosphoethanolamine, n-C16:1) (periplasm)
   1-Acyl-sn-glycero-3-phosphoethanolamine (n-C16:1) + H2O -> Sn-Glycero-3-phosphoethanolamine + H+ + Hexadecenoate (n-C16:1)  (periplasm)
   Genes: tesA [EcSMS35_0543]

172. Phospholipase A2 (phosphatidylethanolamine, n-C18:0) (periplasm)
   H2O + Phosphatidylethanolamine (dioctadecanoyl, n-C18:0) -> 1-Acyl-sn-glycero-3-phosphoethanolamine (n-C18:0) + H+ + Octadecanoate (n-C18:0)  (periplasm)
   Genes: pldA [EcSMS35_4188]

173. Lysophospholipase L1 (2-acylglycerophosphoethanolamine, n-C18:0) (periplasm)
   1-Acyl-sn-glycero-3-phosphoethanolamine (n-C18:0) + H2O -> Sn-Glycero-3-phosphoethanolamine + H+ + Octadecanoate (n-C18:0)  (periplasm)
   Genes: tesA [EcSMS35_0543]

174. Phospholipase A2 (phosphatidylethanolamine, n-C18:1) (periplasm)
   H2O + Phosphatidylethanolamine (dioctadec-11-enoyl, n-C18:1) -> 1-Acyl-sn-glycero-3-phosphoethanolamine (n-C18:1) + H+ + Octadecenoate (n-C18:1)  (periplasm)
   Genes: pldA [EcSMS35_4188]

175. Lysophospholipase L1 (2-acylglycerophosphoethanolamine, n-C18:1) (periplasm)
   1-Acyl-sn-glycero-3-phosphoethanolamine (n-C18:1) + H2O -> Sn-Glycero-3-phosphoethanolamine + H+ + Octadecenoate (n-C18:1)  (periplasm)
   Genes: tesA [EcSMS35_0543]

176. Phosphatidylglycerol phosphate phosphatase (periplasm, n-C14:0), EC 3.1.3.27
   H2O + Phosphatidylglycerophosphate (didodecanoyl, n-C12:0) -> Phosphatidylglycerol (didodecanoyl, n-C12:0) + Phosphate  (periplasm)
   Genes: pgpA [EcSMS35_0454] or pgpB [EcSMS35_1851]

177. Cardiolipin synthase (periplasmic, n-C12:0)
   2 Phosphatidylglycerol (didodecanoyl, n-C12:0) <-> Cardiolipin (tetradodecanoyl, n-C12:0) + Glycerol  (periplasm)
   Genes: EcSMS35_0812 or cls [EcSMS35_1891]

178. Cardiolipin hydrolase (periplasm, n-C12:0)
   Cardiolipin (tetradodecanoyl, n-C12:0) + H2O -> H+ + 1,2-didodecanoyl-sn-glycerol 3-phosphate + Phosphatidylglycerol (didodecanoyl, n-C12:0)  (periplasm)

179. Phosphatidate phosphatase (periplasmic, n-C12:0)
   H2O + 1,2-didodecanoyl-sn-glycerol 3-phosphate -> 1,2-Diacyl-sn-glycerol (didodecanoyl, n-C12:0) + Phosphate  (periplasm)
   Genes: pgpB [EcSMS35_1851]

180. Phospholipase A2 (phosphatidate, n-C12:0) (periplasm), EC 3.1.1.4
   H2O + 1,2-didodecanoyl-sn-glycerol 3-phosphate -> 1-dodecanoyl-sn-glycerol 3-phosphate + Dodecanoate (n-C12:0) + H+  (periplasm)
   Genes: pldA [EcSMS35_4188]

181. Lysophospholipase L1 (2-acylglycerophosphotidate, n-C12:0) (periplasm), EC 3.1.1.5
   1-dodecanoyl-sn-glycerol 3-phosphate + H2O -> Dodecanoate (n-C12:0) + Glycerol 3-phosphate + H+  (periplasm)
   Genes: tesA [EcSMS35_0543]

182. Phospholipase A1 (phosphatidate, n-C12:0) (periplasm), EC 3.1.1.32
   H2O + 1,2-didodecanoyl-sn-glycerol 3-phosphate -> 2-dodecanoyl-sn-glycerol 3-phosphate + Dodecanoate (n-C12:0)  (periplasm)
   Genes: pldA [EcSMS35_4188]

183. Phospholipase A1 (phosphatidylglycerol, n-C12:0) (periplasm)
   H2O + Phosphatidylglycerol (didodecanoyl, n-C12:0) -> 2-Acyl-sn-glycero-3-phosphoglycerol (n-C12:0) + Dodecanoate (n-C12:0) + H+  (periplasm)
   Genes: pldA [EcSMS35_4188]

184. Phospholipase A2 (phosphatidylglycerol, n-C12:0) (periplasm)
   H2O + Phosphatidylglycerol (didodecanoyl, n-C12:0) -> 1-Acyl-sn-glycero-3-phosphoglycerol (n-C12:0) + Dodecanoate (n-C12:0) + H+  (periplasm)
   Genes: pldA [EcSMS35_4188]

185. Lysophospholipase L1 (2-acylglycerophosphoglycerol, n-C12:0) (periplasm)
   1-Acyl-sn-glycero-3-phosphoglycerol (n-C12:0) + H2O -> Dodecanoate (n-C12:0) + Glycerophosphoglycerol + H+  (periplasm)
   Genes: tesA [EcSMS35_0543]

186. Glycerophosphodiester phosphodiesterase (Glycerophosphoglycerol), EC 3.1.4.46
   Glycerophosphoglycerol + H2O -> Glycerol 3-phosphate + Glycerol + H+  (periplasm)
   Genes: glpQ [EcSMS35_2391]

187. Cardiolipin synthase (periplasmic, n-C14:0)
   2 Phosphatidylglycerol (ditetradecanoyl, n-C14:0) <-> Cardiolipin (tetratetradecanoyl, n-C14:0) + Glycerol  (periplasm)
   Genes: cls [EcSMS35_1891] or EcSMS35_0812

188. Cardiolipin hydrolase (periplasm, n-C14:0)
   Cardiolipin (tetratetradecanoyl, n-C14:0) + H2O -> H+ + 1,2-ditetradecanoyl-sn-glycerol 3-phosphate + Phosphatidylglycerol (ditetradecanoyl, n-C14:0)  (periplasm)

189. Phosphatidate phosphatase (periplasmic, n-C14:0)
   H2O + 1,2-ditetradecanoyl-sn-glycerol 3-phosphate -> 1,2-Diacyl-sn-glycerol (ditetradecanoyl, n-C14:0) + Phosphate  (periplasm)
   Genes: pgpB [EcSMS35_1851]

190. Phospholipase A2 (phosphatidate, n-C14:0) (periplasm), EC 3.1.1.4
   H2O + 1,2-ditetradecanoyl-sn-glycerol 3-phosphate -> 1-tetradecanoyl-sn-glycerol 3-phosphate + H+ + Tetradecanoate (n-C14:0)  (periplasm)
   Genes: pldA [EcSMS35_4188]

191. Lysophospholipase L1 (2-acylglycerophosphotidate, n-C14:0) (periplasm), EC 3.1.1.5
   1-tetradecanoyl-sn-glycerol 3-phosphate + H2O -> Glycerol 3-phosphate + H+ + Tetradecanoate (n-C14:0)  (periplasm)
   Genes: tesA [EcSMS35_0543]

192. Phospholipase A1 (phosphatidate, n-C14:0) (periplasm), EC 3.1.1.32
   H2O + 1,2-ditetradecanoyl-sn-glycerol 3-phosphate -> 2-tetradecanoyl-sn-glycerol 3-phosphate + Tetradecanoate (n-C14:0)  (periplasm)
   Genes: pldA [EcSMS35_4188]

193. Phospholipase A1 (phosphatidylglycerol, n-C14:0) (periplasm)
   H2O + Phosphatidylglycerol (ditetradecanoyl, n-C14:0) -> 2-Acyl-sn-glycero-3-phosphoglycerol (n-C14:0) + H+ + Tetradecanoate (n-C14:0)  (periplasm)
   Genes: pldA [EcSMS35_4188]

194. Phospholipase A2 (phosphatidylglycerol, n-C14:0) (periplasm)
   H2O + Phosphatidylglycerol (ditetradecanoyl, n-C14:0) -> 1-Acyl-sn-glycero-3-phosphoglycerol (n-C14:0) + H+ + Tetradecanoate (n-C14:0)  (periplasm)
   Genes: pldA [EcSMS35_4188]

195. Lysophospholipase L1 (2-acylglycerophosphoglycerol, n-C14:0) (periplasm)
   1-Acyl-sn-glycero-3-phosphoglycerol (n-C14:0) + H2O -> Glycerophosphoglycerol + H+ + Tetradecanoate (n-C14:0)  (periplasm)
   Genes: tesA [EcSMS35_0543]

196. Cardiolipin synthase (periplasmic, n-C14:1)
   2 Phosphatidylglycerol (ditetradec-7-enoyl, n-C14:1) <-> Cardiolipin (tetratetradec-7-enoyl, n-C14:1) + Glycerol  (periplasm)
   Genes: EcSMS35_0812 or cls [EcSMS35_1891]

197. Cardiolipin hydrolase (periplasm, n-C14:1)
   Cardiolipin (tetratetradec-7-enoyl, n-C14:1) + H2O -> H+ + 1,2-ditetradec-7-enoyl-sn-glycerol 3-phosphate + Phosphatidylglycerol (ditetradec-7-enoyl, n-C14:1)  (periplasm)

198. Phosphatidate phosphatase (periplasmic, n-C14:1)
   H2O + 1,2-ditetradec-7-enoyl-sn-glycerol 3-phosphate -> 1,2-Diacyl-sn-glycerol (ditetradec-7-enoyl, n-C14:1) + Phosphate  (periplasm)
   Genes: pgpB [EcSMS35_1851]

199. Phospholipase A2 (phosphatidate, n-C14:1) (periplasm), EC 3.1.1.4
   H2O + 1,2-ditetradec-7-enoyl-sn-glycerol 3-phosphate -> 1-tetradec-7-enoyl-sn-glycerol 3-phosphate + H+ + Tetradecenoate (n-C14:1)  (periplasm)
   Genes: pldA [EcSMS35_4188]

200. Lysophospholipase L1 (2-acylglycerophosphotidate, n-C14:1) (periplasm), EC 3.1.1.5
   1-tetradec-7-enoyl-sn-glycerol 3-phosphate + H2O -> Glycerol 3-phosphate + H+ + Tetradecenoate (n-C14:1)  (periplasm)
   Genes: tesA [EcSMS35_0543]

201. Phospholipase A1 (phosphatidate, n-C14:1) (periplasm), EC 3.1.1.32
   H2O + 1,2-ditetradec-7-enoyl-sn-glycerol 3-phosphate -> 2-tetradec-7-enoyl-sn-glycerol 3-phosphate + Tetradecenoate (n-C14:1)  (periplasm)
   Genes: pldA [EcSMS35_4188]

202. Phospholipase A1 (phosphatidylglycerol, n-C14:1) (periplasm)
   H2O + Phosphatidylglycerol (ditetradec-7-enoyl, n-C14:1) -> 2-Acyl-sn-glycero-3-phosphoglycerol (n-C14:1) + H+ + Tetradecenoate (n-C14:1)  (periplasm)
   Genes: pldA [EcSMS35_4188]

203. Phospholipase A2 (phosphatidylglycerol, n-C14:1) (periplasm)
   H2O + Phosphatidylglycerol (ditetradec-7-enoyl, n-C14:1) -> 1-Acyl-sn-glycero-3-phosphoglycerol (n-C14:1) + H+ + Tetradecenoate (n-C14:1)  (periplasm)
   Genes: pldA [EcSMS35_4188]

204. Lysophospholipase L1 (2-acylglycerophosphoglycerol, n-C14:1) (periplasm)
   1-Acyl-sn-glycero-3-phosphoglycerol (n-C14:1) + H2O -> Glycerophosphoglycerol + H+ + Tetradecenoate (n-C14:1)  (periplasm)
   Genes: tesA [EcSMS35_0543]

205. Cardiolipin synthase (periplasmic, n-C16:0)
   2 Phosphatidylglycerol (dihexadecanoyl, n-C16:0) <-> Cardiolipin (tetrahexadecanoyl, n-C16:0) + Glycerol  (periplasm)
   Genes: EcSMS35_0812 or cls [EcSMS35_1891]

206. Cardiolipin hydrolase (periplasm, n-C16:0)
   Cardiolipin (tetrahexadecanoyl, n-C16:0) + H2O -> H+ + 1,2-dihexadecanoyl-sn-glycerol 3-phosphate + Phosphatidylglycerol (dihexadecanoyl, n-C16:0)  (periplasm)

207. Phosphatidate phosphatase (periplasmic, n-C16:0), EC 3.1.3.4
   H2O + 1,2-dihexadecanoyl-sn-glycerol 3-phosphate -> 1,2-Diacyl-sn-glycerol (dihexadecanoyl, n-C16:0) + Phosphate  (periplasm)
   Genes: pgpB [EcSMS35_1851]

208. Phospholipase A2 (phosphatidate, n-C16:0) (periplasm), EC 3.1.1.4
   H2O + 1,2-dihexadecanoyl-sn-glycerol 3-phosphate -> 1-hexadecanoyl-sn-glycerol 3-phosphate + H+ + Hexadecanoate (n-C16:0)  (periplasm)
   Genes: pldA [EcSMS35_4188]

209. Lysophospholipase L1 (2-acylglycerophosphotidate, n-C16:0) (periplasm), EC 3.1.1.5
   1-hexadecanoyl-sn-glycerol 3-phosphate + H2O -> Glycerol 3-phosphate + H+ + Hexadecanoate (n-C16:0)  (periplasm)
   Genes: tesA [EcSMS35_0543]

210. Phospholipase A1 (phosphatidate, n-C16:0) (periplasm), EC 3.1.1.32
   H2O + 1,2-dihexadecanoyl-sn-glycerol 3-phosphate -> 2-hexadecanoyl-sn-glycerol 3-phosphate + Hexadecanoate (n-C16:0)  (periplasm)
   Genes: pldA [EcSMS35_4188]

211. Phospholipase A1 (phosphatidylglycerol, n-C16:0) (periplasm)
   H2O + Phosphatidylglycerol (dihexadecanoyl, n-C16:0) -> 2-Acyl-sn-glycero-3-phosphoglycerol (n-C16:0) + H+ + Hexadecanoate (n-C16:0)  (periplasm)
   Genes: pldA [EcSMS35_4188]

212. Phospholipase A2 (phosphatidylglycerol, n-C16:0) (periplasm)
   H2O + Phosphatidylglycerol (dihexadecanoyl, n-C16:0) -> 1-Acyl-sn-glycero-3-phosphoglycerol (n-C16:0) + H+ + Hexadecanoate (n-C16:0)  (periplasm)
   Genes: pldA [EcSMS35_4188]

213. Lysophospholipase L1 (2-acylglycerophosphoglycerol, n-C16:0) (periplasm)
   1-Acyl-sn-glycero-3-phosphoglycerol (n-C16:0) + H2O -> Glycerophosphoglycerol + H+ + Hexadecanoate (n-C16:0)  (periplasm)
   Genes: tesA [EcSMS35_0543]

214. Cardiolipin synthase (periplasmic, n-C16:1)
   2 Phosphatidylglycerol (dihexadec-9-enoyl, n-C16:1) <-> Cardiolipin (tetrahexadec-9-enoyl, n-C16:1) + Glycerol  (periplasm)
   Genes: cls [EcSMS35_1891] or EcSMS35_0812

215. Cardiolipin hydrolase (periplasm, n-C16:1)
   Cardiolipin (tetrahexadec-9-enoyl, n-C16:1) + H2O -> H+ + 1,2-dihexadec-9-enoyl-sn-glycerol 3-phosphate + Phosphatidylglycerol (dihexadec-9-enoyl, n-C16:1)  (periplasm)

216. Phosphatidate phosphatase (periplasmic, n-C16:1)
   H2O + 1,2-dihexadec-9-enoyl-sn-glycerol 3-phosphate -> 1,2-Diacyl-sn-glycerol (dihexadec-9-enoyl, n-C16:1) + Phosphate  (periplasm)
   Genes: pgpB [EcSMS35_1851]

217. Phospholipase A2 (phosphatidate, n-C16:1) (periplasm)
   H2O + 1,2-dihexadec-9-enoyl-sn-glycerol 3-phosphate -> 1-hexadec-9-enoyl-sn-glycerol 3-phosphate + H+ + Hexadecenoate (n-C16:1)  (periplasm)
   Genes: pldA [EcSMS35_4188]

218. Lysophospholipase L1 (2-acylglycerophosphotidate, n-C16:1) (periplasm)
   1-hexadec-9-enoyl-sn-glycerol 3-phosphate + H2O -> Glycerol 3-phosphate + H+ + Hexadecenoate (n-C16:1)  (periplasm)
   Genes: tesA [EcSMS35_0543]

219. Phospholipase A1 (phosphatidate, n-C16:1) (periplasm)
   H2O + 1,2-dihexadec-9-enoyl-sn-glycerol 3-phosphate -> 2-hexadec-9-enoyl-sn-glycerol 3-phosphate + Hexadecenoate (n-C16:1)  (periplasm)
   Genes: pldA [EcSMS35_4188]

220. Phospholipase A1 (phosphatidylglycerol, n-C16:1) (periplasm)
   H2O + Phosphatidylglycerol (dihexadec-9-enoyl, n-C16:1) -> 2-Acyl-sn-glycero-3-phosphoglycerol (n-C16:1) + H+ + Hexadecenoate (n-C16:1)  (periplasm)
   Genes: pldA [EcSMS35_4188]

221. Phospholipase A2 (phosphatidylglycerol, n-C16:1) (periplasm)
   H2O + Phosphatidylglycerol (dihexadec-9-enoyl, n-C16:1) -> 1-Acyl-sn-glycero-3-phosphoglycerol (n-C16:1) + H+ + Hexadecenoate (n-C16:1)  (periplasm)
   Genes: pldA [EcSMS35_4188]

222. Lysophospholipase L1 (2-acylglycerophosphoglycerol, n-C16:1) (periplasm)
   1-Acyl-sn-glycero-3-phosphoglycerol (n-C16:1) + H2O -> Glycerophosphoglycerol + H+ + Hexadecenoate (n-C16:1)  (periplasm)
   Genes: tesA [EcSMS35_0543]

223. Cardiolipin synthase (periplasmic, n-C18:0)
   2 Phosphatidylglycerol (dioctadecanoyl, n-C18:0) <-> Cardiolipin (tetraoctadecanoyl, n-C18:0) + Glycerol  (periplasm)
   Genes: EcSMS35_0812 or cls [EcSMS35_1891]

224. Cardiolipin hydrolase (periplasm, n-C18:0)
   Cardiolipin (tetraoctadecanoyl, n-C18:0) + H2O -> H+ + 1,2-dioctadecanoyl-sn-glycerol 3-phosphate + Phosphatidylglycerol (dioctadecanoyl, n-C18:0)  (periplasm)

225. Phosphatidate phosphatase (periplasmic, n-C18:0)
   H2O + 1,2-dioctadecanoyl-sn-glycerol 3-phosphate -> 1,2-Diacyl-sn-glycerol (dioctadecanoyl, n-C18:0) + Phosphate  (periplasm)
   Genes: pgpB [EcSMS35_1851]

226. Phospholipase A1 (phosphatidate, n-C18:0) (periplasm), EC 3.1.1.32
   H2O + 1,2-dioctadecanoyl-sn-glycerol 3-phosphate -> 2-octadecanoyl-sn-glycerol 3-phosphate + Octadecanoate (n-C18:0)  (periplasm)
   Genes: pldA [EcSMS35_4188]

227. Phospholipase A2 (phosphatidate, n-C18:0) (periplasm), EC 3.1.1.4
   H2O + 1,2-dioctadecanoyl-sn-glycerol 3-phosphate -> 1-octadecanoyl-sn-glycerol 3-phosphate + H+ + Octadecanoate (n-C18:0)  (periplasm)
   Genes: pldA [EcSMS35_4188]

228. Lysophospholipase L1 (2-acylglycerophosphotidate, n-C18:0) (periplasm), EC 3.1.1.5
   1-octadecanoyl-sn-glycerol 3-phosphate + H2O -> Glycerol 3-phosphate + H+ + Octadecanoate (n-C18:0)  (periplasm)
   Genes: tesA [EcSMS35_0543]

229. Phospholipase A1 (phosphatidylglycerol, n-C18:0) (periplasm)
   H2O + Phosphatidylglycerol (dioctadecanoyl, n-C18:0) -> 2-Acyl-sn-glycero-3-phosphoglycerol (n-C18:0) + H+ + Octadecanoate (n-C18:0)  (periplasm)
   Genes: pldA [EcSMS35_4188]

230. Phospholipase A2 (phosphatidylglycerol, n-C18:0) (periplasm)
   H2O + Phosphatidylglycerol (dioctadecanoyl, n-C18:0) -> 1-Acyl-sn-glycero-3-phosphoglycerol (n-C18:0) + H+ + Octadecanoate (n-C18:0)  (periplasm)
   Genes: pldA [EcSMS35_4188]

231. Lysophospholipase L1 (2-acylglycerophosphoglycerol, n-C18:0) (periplasm)
   1-Acyl-sn-glycero-3-phosphoglycerol (n-C18:0) + H2O -> Glycerophosphoglycerol + H+ + Octadecanoate (n-C18:0)  (periplasm)
   Genes: tesA [EcSMS35_0543]

232. Cardiolipin synthase (periplasmic, n-C18:1)
   2 Phosphatidylglycerol (dioctadec-11-enoyl, n-C18:1) <-> Cardiolipin (tetraoctadec-11-enoyl, n-C18:1) + Glycerol  (periplasm)
   Genes: EcSMS35_0812 or cls [EcSMS35_1891]

233. Cardiolipin hydrolase (periplasm, n-C18:1)
   Cardiolipin (tetraoctadec-11-enoyl, n-C18:1) + H2O -> H+ + 1,2-dioctadec-11-enoyl-sn-glycerol 3-phosphate + Phosphatidylglycerol (dioctadec-11-enoyl, n-C18:1)  (periplasm)

234. Phosphatidate phosphatase (periplasmic, n-C18:1)
   H2O + 1,2-dioctadec-11-enoyl-sn-glycerol 3-phosphate -> 1,2-Diacyl-sn-glycerol (dioctadec-11-enoyl, n-C18:1) + Phosphate  (periplasm)
   Genes: pgpB [EcSMS35_1851]

235. Phospholipase A1 (phosphatidate, n-C18:1) (periplasm)
   H2O + 1,2-dioctadec-11-enoyl-sn-glycerol 3-phosphate -> 2-octadec-11-enoyl-sn-glycerol 3-phosphate + Octadecenoate (n-C18:1)  (periplasm)
   Genes: pldA [EcSMS35_4188]

236. Phospholipase A2 (phosphatidate, n-C18:1) (periplasm)
   H2O + 1,2-dioctadec-11-enoyl-sn-glycerol 3-phosphate -> 1-octadec-11-enoyl-sn-glycerol 3-phosphate + H+ + Octadecenoate (n-C18:1)  (periplasm)
   Genes: pldA [EcSMS35_4188]

237. Lysophospholipase L1 (2-acylglycerophosphotidate, n-C18:1) (periplasm)
   1-octadec-11-enoyl-sn-glycerol 3-phosphate + H2O -> Glycerol 3-phosphate + H+ + Octadecenoate (n-C18:1)  (periplasm)
   Genes: tesA [EcSMS35_0543]

238. Phospholipase A1 (phosphatidylglycerol, n-C18:1) (periplasm)
   H2O + Phosphatidylglycerol (dioctadec-11-enoyl, n-C18:1) -> 2-Acyl-sn-glycero-3-phosphoglycerol (n-C18:1) + H+ + Octadecenoate (n-C18:1)  (periplasm)
   Genes: pldA [EcSMS35_4188]

239. Phospholipase A2 (phosphatidylglycerol, n-C18:1) (periplasm)
   H2O + Phosphatidylglycerol (dioctadec-11-enoyl, n-C18:1) -> 1-Acyl-sn-glycero-3-phosphoglycerol (n-C18:1) + H+ + Octadecenoate (n-C18:1)  (periplasm)
   Genes: pldA [EcSMS35_4188]

240. Lysophospholipase L1 (2-acylglycerophosphoglycerol, n-C18:1) (periplasm)
   1-Acyl-sn-glycero-3-phosphoglycerol (n-C18:1) + H2O -> Glycerophosphoglycerol + H+ + Octadecenoate (n-C18:1)  (periplasm)
   Genes: tesA [EcSMS35_0543]

241. Phosphatidylglycerol phosphate phosphatase (periplasm, n-C14:0)
   H2O + Phosphatidylglycerophosphate (ditetradecanoyl, n-C14:0) -> Phosphatidylglycerol (ditetradecanoyl, n-C14:0) + Phosphate  (periplasm)
   Genes: pgpA [EcSMS35_0454] or pgpB [EcSMS35_1851]

242. Phosphatidylglycerol phosphate phosphatase (periplasm, n-C14:1)
   H2O + Phosphatidylglycerophosphate (ditetradec-7-enoyl, n-C14:1) -> Phosphatidylglycerol (ditetradec-7-enoyl, n-C14:1) + Phosphate  (periplasm)
   Genes: pgpA [EcSMS35_0454] or pgpB [EcSMS35_1851]

243. Phosphatidylglycerol phosphate phosphatase (periplasm, n-C16:0), EC 3.1.3.27
   H2O + Phosphatidylglycerophosphate (dihexadecanoyl, n-C16:0) -> Phosphatidylglycerol (dihexadecanoyl, n-C16:0) + Phosphate  (periplasm)
   Genes: pgpA [EcSMS35_0454] or pgpB [EcSMS35_1851]

244. Phosphatidylglycerol phosphate phosphatase (periplasm, n-C16:1), EC 3.1.3.27
   H2O + Phosphatidylglycerophosphate (dihexadec-9-enoyl, n-C16:1) -> Phosphatidylglycerol (dihexadec-9-enoyl, n-C16:1) + Phosphate  (periplasm)
   Genes: pgpA [EcSMS35_0454] or pgpB [EcSMS35_1851]

245. Phosphatidylglycerol phosphate phosphatase (periplasm, n-C18:0), EC 3.1.3.27
   H2O + Phosphatidylglycerophosphate (dioctadecanoyl, n-C18:0) -> Phosphatidylglycerol (dioctadecanoyl, n-C18:0) + Phosphate  (periplasm)
   Genes: pgpA [EcSMS35_0454] or pgpB [EcSMS35_1851]

246. Phosphatidylglycerol phosphate phosphatase (periplasm, n-C18:1), EC 3.1.3.27
   H2O + Phosphatidylglycerophosphate (dioctadec-11-enoyl, n-C18:1) -> Phosphatidylglycerol (dioctadec-11-enoyl, n-C18:1) + Phosphate  (periplasm)
   Genes: pgpA [EcSMS35_0454] or pgpB [EcSMS35_1851]

Subsystem: Glycerophospholipid Metabolism